Steroid biosynthesis (pathway)

ModelSEED model template for Gram-positive bacteria, version 7. Each reaction is followed by the functional roles that bring it into a model.

2 Farnesyldiphosphate => PPi + H+ + Presqualene diphosphate (rxn00498; conditional)
NADPH + Presqualene diphosphate => NADP + PPi + Supraene (rxn02062; conditional)
NADPH + O2 + H+ + Supraene => H2O + NADP + Squalene 2,3-oxide (rxn02063; conditional)
Squalene 2,3-oxide <=> Lanosterol (rxn02290; conditional)
NADPH + H+ + Lanosterol <=> NADP + 24,25-Dihydrolanosterol (rxn02618; conditional)
NADP + Cholesterol <=> NADPH + H+ + Desmosterol (rxn01063; conditional)
NAD + Cholesterol <=> NADH + H+ + Provitamin D3 (rxn01058; conditional)
NADP + Cholesterol <=> NADPH + H+ + Provitamin D3 (rxn01062; conditional)
NADPH + O2 + H+ + Calcidiol => H2O + NADP + Calcitriol (rxn02578; conditional)
Cycloeucalenol <=> Obtusifoliol (rxn02677; conditional)
3 NADPH + 3 O2 + 2 H+ + Obtusifoliol => 4 H2O + 3 NADP + Formate + delta8,14 -Sterol (rxn03996; conditional)
NADPH + H+ + delta8,14 -Sterol <=> NADP + 4alpha-Methylfecosterol (rxn07314; conditional)
4alpha-Methylfecosterol <=> 24-Methylene lophenol (rxn07315; conditional)
S-Adenosyl-L-methionine + 24-Methylene lophenol <=> S-Adenosyl-homocysteine + H+ + 24-Ethylidene lophenol (rxn04028; conditional)
S-Adenosyl-L-methionine + Zymosterol <=> S-Adenosyl-homocysteine + H+ + Fecosterol (rxn03063; conditional)
NADP + Zymostenol <=> NADPH + H+ + Zymosterol (rxn03007; conditional)
Lathosterol <=> Zymostenol (rxn02407; conditional)
NADP + 14-Demethyllanosterol <=> NADPH + H+ + 4,4-Dimethyl-5alpha-cholesta-8,14,24-trien-3beta-ol (rxn03911; conditional)
NADP + Ergosterol <=> NADPH + H+ + 5,7,22,24(28)-Ergostatetraenol (rxn03913; conditional)
O2 + 2 H+ + Vitamin D3 + Reducedferredoxin => H2O + Calcidiol + Oxidizedferredoxin (rxn06424; conditional)
S-Adenosyl-L-methionine + Cycloartenol <=> S-Adenosyl-homocysteine + H+ + 24-Methylenecycloartanol (rxn07312; conditional)
NADPH + H+ + Isofucosterol <=> NADP + Sitosterol (rxn07319; conditional)
NADPH + H+ + 24-Methylenecholesterol <=> NADP + Campesterol (rxn07324; conditional)
Fecosterol <=> Episterol (rxn07328; gapfilling)
NADP + Episterol <=> NADPH + 5,7,24(28)-Ergostatrienol (rxn07336; conditional)
NADP + 5,7,24(28)-Ergostatrienol <=> NADPH + 2 H+ + 5,7,22,24(28)-Ergostatetraenol (rxn07337; gapfilling)
NADPH + H+ + 14-Demethyllanosterol <=> NADP + 4,4-Dimethyl-5alpha-cholesta-8-en-3beta-ol (rxn11681; conditional)
NADPH + H+ + 7-Dehydrodesmosterol <=> NADP + Provitamin D3 (rxn11682; conditional)
3 NADPH + 3 O2 + 2 H+ + 14-Demethyllanosterol => 4 H2O + 3 NADP + 4alpha-Methylzymosterol-4-carboxylate (rxn11683; conditional)
NADP + 4alpha-Methylzymosterol-4-carboxylate => NADPH + CO2 + 3-Keto-4-methylzymosterol (rxn07325; conditional)
NADPH + H+ + 3-Keto-4-methylzymosterol <=> NADP + 4-methylzymosterol (rxn14019; conditional)
Squalene 2,3-oxide <=> Cycloartenol (rxn02291; conditional)
NADH + O2 + H+ + Lathosterol => 2 H2O + NAD + Provitamin D3 (rxn02371; conditional)
Zymosterol <=> 5alpha-Cholesta-7,24-dien-3beta-ol (rxn03281; conditional)
NADP + Lathosterol <=> NADPH + H+ + 5alpha-Cholesta-7,24-dien-3beta-ol (rxn03973; conditional)
NADPH + O2 + H+ + Lathosterol => 2 H2O + NADP + Provitamin D3 (rxn04993; conditional)
3 NADPH + 3 O2 + 2 H+ + Lanosterol => 4 H2O + 3 NADP + Formate + 4,4-Dimethyl-5alpha-cholesta-8,14,24-trien-3beta-ol (rxn03912; conditional)
Cholesterol + Acyl-CoA => CoA + H+ + Cholesterol ester (rxn06002; conditional)